Class: G protein-coupled receptor

Ligands:
- Endogenous: (-)-adrenaline (agonist, full agonist; pKi 3.9-6.5; human; PMID 7651358, 34355529)
- Endogenous: (-)-noradrenaline (agonist, full agonist; pKi 3.8-6.2; human; PMID 7651358, 34355529)
- Approved drug: (-)-adrenaline (agonist, full agonist; pEC50 9.4; human; PMID 34355529)
- Approved drug: (-)-noradrenaline (agonist, full agonist; pEC50 9.2; human; PMID 34355529)
- Approved drug: methoxamine (agonist, partial agonist; pEC50 6.6; human; PMID 34355529)
- Approved drug: methoxamine (agonist, partial agonist; pKi 3.0-4.0; human; PMID 7651358, 34355529)
- Approved drug: oxymetazoline (agonist, full agonist; pKi 5.2-6.5; human; PMID 7651358, 8719417, 34355529)
- Approved drug: oxymetazoline (agonist, full agonist; pEC50 7.4; human; PMID 34355529)
- Approved drug: phenylephrine (agonist; pKi 3.9; human; PMID 34355529)
- Approved drug: phenylephrine (agonist, full agonist; pEC50 9.0; human; PMID 34355529)
- Approved drug: lorazepam (allosteric modulator, positive; pKi 3.8; rat; PMID 10565838)
- Approved drug: midazolam (allosteric modulator, positive; pKi 3.7; rat; PMID 10565838)
- Approved drug: alfuzosin (antagonist; pKi 7.6-8.6; human; PMID 7658428, 32608144)
- Approved drug: clozapine (antagonist; pKi 7.4-8.2; human; PMID 11459121, 32608144)
- Approved drug: cyproheptadine (antagonist; pKi 7.6; human; PMID 11459121)
- Approved drug: doxazosin (antagonist; pKi 8.5-9.1; human; PMID 32608144)
- Approved drug: indoramin (antagonist; pKi 6.8-7.4; human; PMID 9249248, 32608144)
- Approved drug: ketanserin (antagonist; pKi 8.2; human; PMID 11459121)
- Approved drug: mianserin (antagonist; pKi 7.4; human; PMID 11459121)
- Approved drug: phentolamine (antagonist; pKi 6.6-7.6; human; PMID 7651358, 32608144)
- Approved drug: prazosin (antagonist, inverse agonist; pKi 8.7-9.9; human; PMID 9249248, 7651358, 10369480, 32608144)
- Approved drug: risperidone (antagonist; pKi 7.8-8.0; human; PMID 11459121, 32608144)
- Approved drug: silodosin (antagonist; pKi 6.5-7.7; human; PMID 7651358, 32608144)
- Approved drug: tamsulosin (antagonist, inverse agonist; pKi 8.1-9.7; human; PMID 9249248, 7651358, 10369480, 32608144)
- Approved drug: terazosin (antagonist; pKi 8.0-8.7; human; PMID 9379432, 32608144)
- (+)-adrenaline (agonist, full agonist; pKi 5.1; human; PMID 7651358)
- A61603 (agonist, full agonist; pEC50 6.5; human; PMID 34355529)
- A61603 (agonist, full agonist; pKi 4.0; human; PMID 34355529)
- NS-49 (agonist, partial agonist; pKi 5.1; human; PMID 8719417)
- cirazoline (agonist, partial agonist; pKi 5.1; human; PMID 34355529)
- cirazoline (agonist, partial agonist; pEC50 8.1; human; PMID 34355529)
- rho-TIA (allosteric modulator, negative; pIC50 9.1; rat; PMID 15680270)
- (+)-cyclazosin (antagonist, inverse agonist; pKi 8.7-9.9; human; PMID 8917649, 32608144)
- 5-methylurapidil (antagonist; pKi 6.1-7.7; human; PMID 9249248, 7651358, 11459121, 32608144)
- A-119637 (antagonist; pKi 8.3; human; PMID 11354357)
- A-123189 (antagonist; pKi 8.0; human; PMID 11354357)
- AH 11110 (antagonist, selective; pKi 7.5; human; PMID 8764344)
- BMY-7378 (antagonist; pKi 6.2-7.5; human; PMID 11459121, 11354357, 32608144)
- HEAT (BE2254) (antagonist; pKd 8.0; human; PMID 32608144)
- KMUP-1 (antagonist; pKi 6.9; rat; PMID 17639498)
- L-765314 (antagonist; pKi 8.3; rat; PMID 9548811)
- L-765314 (antagonist, selective; pKi 7.7; human; PMID 9548811)
- MT-1207 (antagonist; pIC50 9.8; human; PMID 38968440)
- MT-1207 (antagonist; pKi 10.1; human; PMID 38968440)
- NAN 190 (antagonist; pKi 9.2; human; PMID 11459121)
- Rec 15/2615 (antagonist, selective; pKi 7.8-9.5; human; PMID 9190864, 32608144)
- Ro-70-0004 (antagonist; pKi 7.1; human; PMID 10369480)
- S(+)-niguldipine (antagonist; pKi 6.3-7.7; human; PMID 9249248, 7651358, 32608144)
- WB 4101 (antagonist; pKi 7.4-9.0; human; PMID 9249248, 7651358, 32608144)
- [125I]HEAT (BE2254) (antagonist, inverse agonist; pKd 9.9-10.2; human; PMID 11337028, 7651358, 7815325)
- [3H]prazosin (antagonist, inverse agonist; pKd 9.1; human; PMID 32608144)
- compound 12 [PMID: 26238322] (antagonist; pKi 9.8; human; PMID 26238322)
- mamba toxin CM-3 (antagonist; pKi 8.0; human; PMID 23648423)
- muscarinic toxin β (antagonist; pKi 8.0; human; PMID 23648423)
- rho-TIA (antagonist; pKi 8.4; human; PMID 15194691)
- ritanserin (antagonist; pKi 8.0; human; PMID 11459121)
- spiperone (antagonist, inverse agonist; pKi 9.2; human; PMID 11459121)
- spiroxatrine (antagonist; pKi 7.6; human; PMID 11459121)
- upidosin (antagonist; pKi 7.8; human; PMID 9249248)

Target: α1B-adrenoceptor
Family: Adrenoceptors
Genes: human ADRA1B; mouse Adra1b; rat Adra1b